Geranyl diphosphate <=> beta-Citronellol
KEGG reaction R08397

## Equation
Geranyl diphosphate <=> beta-Citronellol

## Compounds
Geranyl diphosphate (C00341, C10H20O7P2)
beta-Citronellol (C09849, C10H20O)

## Substrate-product pairs
Geranyl diphosphate / beta-Citronellol (RC02168)

## Pathways
Biosynthesis of secondary metabolites (map01110)

## Comment
multi-step reaction
incomplete reaction
